KCNQ1-KCNE2 complex
Homo sapiens, CORUM

Synonyms: Kv7.1-KCNE2 complex
Functions: voltage-gated potassium channel activity; voltage-gated potassium channel complex; potassium ion transmembrane transport
Cell line: COS cells
Purification: coimmunoprecipitation
Reference: PMID 11101505

Subunits (2):
- KCNE2 (potassium voltage-gated channel subfamily E regulatory subunit 2): Potassium voltage-gated channel subfamily E member 2
- KCNQ1 (potassium voltage-gated channel subfamily Q member 1): Potassium voltage-gated channel subfamily KQT member 1
